Aplp1 (MGI:MGI:88046)
Organism: Mus musculus
Type: Gene Ontology causal activity model

Annotated activities:
- Aplp1 acts causally upstream of or within extracellular matrix organization (occurs in cerebral cortex) [PMID 15385965]
- Aplp1 acts causally upstream of or within forebrain development (results in development of cerebral cortex) [PMID 15385965]
- Aplp1 acts causally upstream of or within cytosolic mRNA polyadenylation [PMID 16314516]
- Aplp1 acts causally upstream of or within regulation of translation [PMID 16314516]
- Aplp1 has protein binding; input Apbb1 [PMID 8894693]
- Aplp1 has protein binding; input Cpeb1 [PMID 16314516]
Other statements:
- Aplp1 (located in membrane) [PMID 16314516]